Regulon: HutC regulon
Species: Rhodospirillum rubrum ATCC 11170
Database: RegPrecise 3
Biological process: Histidine utilization
Effector: cis-Urocanic acid
Regulator family: GntR/Others
Regulator locus tag: Rru_A1294
Regulog: HutC - Rhodospirillales
Regulator type: Transcription factor
Regulation mode: repressor
Size: 6 genes in 3 operons
Method: comparative genomics reconstruction; positions are relative to the first gene's start codon

Regulated operons:
- hutF-hutH-hutG. Site: AGCTTGTCTATAATAAGA at -29 (score 3.1). Genes: hutF (Rru_A1302): Formiminoglutamic iminohydrolase (EC 3.5.3.13); hutH (Rru_A1301): Histidine ammonia-lyase (EC 4.3.1.3); hutG (Rru_A1300): N-formylglutamate deformylase (EC 3.5.1.68).
- hutI-hutU. Sites: TCTTATTATAGACAAGCT at -92 (score 3.9); GACAAGCTTATACAAGAT at -82 (score 3.2). Genes: hutI (Rru_A1303): Imidazolonepropionase (EC 3.5.2.7); hutU (Rru_A1304): Urocanate hydratase (EC 4.2.1.49).
- hutC. Site: GTCCTGTATAGACAAGAG at -42 (score 4.7). Genes: hutC (Rru_A1294): Histidine utilization repressor, GntR family.
